Organism: Brachyspira hyodysenteriae (strain ATCC 49526 / WA1)

Member: Queuine tRNA-ribosyltransferase, gene tgt (BHWA1_01285), UniProt C0R0X6, EC 2.4.2.29
  7-aminomethyl-7-carbaguanine + guanosine(34) in tRNA = 7-aminomethyl-7-carbaguanosine(34) in tRNA + guanine [RHEA:24104]
  Cofactors: Zn(2+)
  Function: Catalyzes the base-exchange of a guanine (G) residue with the queuine precursor 7-aminomethyl-7-deazaguanine (PreQ1) at position 34 (anticodon wobble position) in tRNAs with GU(N) anticodons (tRNA-Asp, -Asn, -His and -Tyr). Catalysis occurs through a double-displacement mechanism. The nucleophile active site attacks the C1' of nucleotide 34 to detach the guanine base from the RNA, forming a covalent enzyme-RNA intermediate. The proton acceptor active site deprotonates the incoming PreQ1, allowing a nucleophilic attack on the C1' of the ribose to form the product. After dissociation, two additional enzymatic reactions on the tRNA convert PreQ1 to queuine (Q), resulting in the hypermodified nucleoside queuosine (7-(((4,5-cis-dihydroxy-2-cyclopenten-1-yl)amino)methyl)-7-deazaguanosine).
  Evidence for the pathway: by sequence model

Pathway: tRNA-queuosine biosynthesis (trna modification) in Brachyspira hyodysenteriae (strain ATCC 49526 / WA1).
